Organism: Homo sapiens
Source: DisGeNet, disease

Members (11):
ACTB, COL11A2, COL2A1, COL9A1, FADD, FGF3, GJB2, GJB3, IRX5, LRP2, SLC26A4

Category: Sensory hearing loss